1-phosphatidyl-1D-myo-inositol 4-phosphate(3-) (Homo sapiens): relations recorded in Recon X
The pairs below are inferred automatically from reactions and complexes. Any citations are for those, not for the pair itself.

1-phosphatidyl-1D-myo-inositol 4-phosphate(3-) is produced from 1-phosphatidyl-1D-myo-inositol 3,4-bisphosphate(5-) [PMID 12728269]; 1-phosphatidyl-1D-myo-inositol 4,5-bisphosphate [PMID 7721860, 7761412, 10764818, 12728269, 12915445]; 1-phosphatidyl-1D-myo-inositol(1-) [PMID 164238, 7556092, 8662589, 12324459, 12728269].
1-phosphatidyl-1D-myo-inositol 4-phosphate(3-) is used to produce 1-phosphatidyl-1D-myo-inositol 3,4-bisphosphate(5-) [PMID 7624799, 7713498, 8246984, 9113989, 9337861, 9830063 and 2 more]; 1-phosphatidyl-1D-myo-inositol 4,5-bisphosphate [PMID 164238, 7852364, 8841185, 8955136, 12728269]; 1-phosphatidyl-1D-myo-inositol(1-) [PMID 2425833, 7556092]; 1D-myo-inositol 1,4-bisphosphate(4-) [PMID 1644792, 2167438, 7607669, 7612006, 7633416, 7789993 and 16 more]; diglyceride [PMID 1644792, 2167438, 7607669, 7612006, 7633416, 7789993 and 16 more].